Rex1 regulon
Thermotoga naphthophila RKU-10, RegPrecise 3

Biological process: Energy metabolism
Effector: NADH
Regulator family: Rex
Regulator locus tag: Tnap_1384
Regulog: Rex1 - Thermotogales
Regulator type: Transcription factor
Regulation mode: repressor
Size: 2 genes in 1 operons
Method: comparative genomics reconstruction; positions are relative to the first gene's start codon

Regulated operons:
- TM1420-TM1421. Site: TTGTGAAGTAGGTAACAA at -101 (score 6.6). Genes: TM1420 (Tnap_1390): Fe-hydrogenase, thioredoxin subunit, 2Fe-2S cluster binding protein; TM1421 (Tnap_1389): Fe-hydrogenase, 2Fe-2S iron-sulfur cluster binding protein.
